Equation: riboflavin + CTP = CDP + FMN + H(+)
Left side:
- riboflavin [riboflavin(1−)]: CHEBI:57986; formula C17H19N4O6, charge -1; SMILES Cc1cc2nc3c(=O)[n-]c(=O)nc-3n(C[C@H](O)[C@H](O)[C@H](O)CO)c2cc1C
- CTP [CTP(4−)]: CHEBI:37563; formula C9H12N3O14P3, charge -4; SMILES Nc1ccn([C@@H]2O[C@H](COP(=O)([O-])OP(=O)([O-])OP(=O)([O-])[O-])[C@@H](O)[C@H]2O)c(=O)n1
Right side:
- CDP [CDP(3−)]: CHEBI:58069; formula C9H12N3O11P2, charge -3; SMILES Nc1ccn([C@@H]2O[C@H](COP(=O)([O-])OP(=O)([O-])[O-])[C@@H](O)[C@H]2O)c(=O)n1
- FMN [FMN(3−)]: CHEBI:58210; formula C17H18N4O9P, charge -3; SMILES Cc1cc2nc3c(=O)[n-]c(=O)nc-3n(C[C@H](O)[C@H](O)[C@H](O)COP(=O)([O-])[O-])c2cc1C
- H(+) [hydron]: CHEBI:15378; formula H, charge 1; SMILES [H+]
Reaction SMILES (left to right): CC1=C(C)C=C2C(=C1)/N=C1C(=O)[N-]C(=O)\N=C/1N2C[C@H](O)[C@H](O)[C@H](O)CO.NC1=NC(=O)N([C@@H]2O[C@H](COP(=O)([O-])OP(=O)([O-])OP(=O)([O-])[O-])[C@@H](O)[C@H]2O)C=C1>>NC1=NC(=O)N([C@@H]2O[C@H](COP(=O)([O-])OP(=O)([O-])[O-])[C@@H](O)[C@H]2O)C=C1.CC1=C(C)C=C2C(=C1)/N=C1/C(=O)[N-]C(=O)N=C1N2C[C@H](O)[C@H](O)[C@H](O)COP(=O)([O-])[O-].[H+]
Status: approved, chemically balanced.

Enzymes curated in Swiss-Prot (47 proteins, 47 organisms):
- Methanocaldococcus jannaschii (strain ATCC 43067 / DSM 2661 / JAL-1 / JCM 10045 / NBRC 100440) (Methanococcus jannaschii): ribK (Q60365; experimental; PMID:18073108, PMID:18245297)
- Aeropyrum pernix (strain ATCC 700893 / DSM 11879 / JCM 9820 / NBRC 100138 / K1): ribK (Q9YA27; by sequence model)
- Archaeoglobus fulgidus (strain ATCC 49558 / DSM 4304 / JCM 9628 / NBRC 100126 / VC-16): ribK (O28174)
- Caldivirga maquilingensis (strain ATCC 700844 / DSM 13496 / JCM 10307 / IC-167): ribK (A8ME45)
- Cenarchaeum symbiosum (strain A): ribK (A0RTV6)
- Haloarcula marismortui (strain ATCC 43049 / DSM 3752 / JCM 8966 / VKM B-1809) (Halobacterium marismortui): ribK (Q5UY62)
- Halobacterium salinarum (strain ATCC 700922 / JCM 11081 / NRC-1) (Halobacterium halobium): ribK (Q9HNF4)
- Haloquadratum walsbyi (strain DSM 16790 / HBSQ001): ribK (Q18FC4)
- Hyperthermus butylicus (strain DSM 5456 / JCM 9403 / PLM1-5): ribK (A2BK57; by sequence model)
- Ignicoccus hospitalis (strain KIN4/I / DSM 18386 / JCM 14125): ribK (A8A9X7; by sequence model)
- Metallosphaera sedula (strain ATCC 51363 / DSM 5348 / JCM 9185 / NBRC 15509 / TH2): ribK (A4YHJ0)
- Methanobrevibacter smithii (strain ATCC 35061 / DSM 861 / OCM 144 / PS): ribK (A5UMN4; by sequence model)
- Methanocella arvoryzae (strain DSM 22066 / NBRC 105507 / MRE50): ribK (Q0W6F7)
- Methanococcoides burtonii (strain DSM 6242 / NBRC 107633 / OCM 468 / ACE-M): ribK (Q12VB0)
- Methanococcus aeolicus (strain ATCC BAA-1280 / DSM 17508 / OCM 812 / Nankai-3): ribK (A6UVI4; by sequence model)
- Methanococcus maripaludis (strain C5 / ATCC BAA-1333): ribK (A4G005; by sequence model)
- Methanococcus maripaludis (strain C6 / ATCC BAA-1332): ribK (A9A8B2; by sequence model)
- Methanococcus maripaludis (strain C7 / ATCC BAA-1331): ribK (A6VIH3; by sequence model)
- Methanococcus maripaludis (strain DSM 14266 / JCM 13030 / NBRC 101832 / S2 / LL): ribK (Q6M0T4; by sequence model)
- Methanococcus vannielii (strain ATCC 35089 / DSM 1224 / JCM 13029 / OCM 148 / SB): ribK (A6URG2; by sequence model)
- Methanocorpusculum labreanum (strain ATCC 43576 / DSM 4855 / Z): ribK (A2STY4)
- Methanoculleus marisnigri (strain ATCC 35101 / DSM 1498 / JR1): ribK (A3CY32)
- Methanopyrus kandleri (strain AV19 / DSM 6324 / JCM 9639 / NBRC 100938): ribK (Q8TVJ1; by sequence model)
- Methanoregula boonei (strain DSM 21154 / JCM 14090 / 6A8): ribK (A7I4M1)
- Methanosarcina acetivorans (strain ATCC 35395 / DSM 2834 / JCM 12185 / C2A): ribK (Q8TT90)
- Methanosarcina barkeri (strain Fusaro / DSM 804): ribK (Q46CB8)
- Methanosarcina mazei (strain ATCC BAA-159 / DSM 3647 / Goe1 / Go1 / JCM 11833 / OCM 88) (Methanosarcina frisia): ribK (Q8PW87)
- Methanosphaera stadtmanae (strain ATCC 43021 / DSM 3091 / JCM 11832 / MCB-3): ribK (Q2NHN9; by sequence model)
- Methanospirillum hungatei JF-1 (strain ATCC 27890 / DSM 864 / NBRC 100397 / JF-1): ribK (Q2FPM5)
- Methanothermobacter thermautotrophicus (strain ATCC 29096 / DSM 1053 / JCM 10044 / NBRC 100330 / Delta H) (Methanobacterium thermoautotrophicum): ribK (O27544; by sequence model)
- Natronomonas pharaonis (strain ATCC 35678 / DSM 2160 / CIP 103997 / JCM 8858 / NBRC 14720 / NCIMB 2260 / Gabara) (Halobacterium pharaonis): ribK (Q3IUQ3)
- Picrophilus torridus (strain ATCC 700027 / DSM 9790 / JCM 10055 / NBRC 100828 / KAW 2/3): ribK (Q6L0E8)
- Pyrobaculum aerophilum (strain ATCC 51768 / DSM 7523 / JCM 9630 / CIP 104966 / NBRC 100827 / IM2): ribK (Q8ZVR7)
- Pyrobaculum arsenaticum (strain DSM 13514 / JCM 11321 / PZ6): ribK (A4WJ34)
- Pyrobaculum calidifontis (strain DSM 21063 / JCM 11548 / VA1): ribK (A3MV29)
- Pyrobaculum islandicum (strain DSM 4184 / JCM 9189 / GEO3): ribK (A1RT34)
- Pyrococcus abyssi (strain GE5 / Orsay): ribK (Q9UYX4)
- Pyrococcus furiosus (strain ATCC 43587 / DSM 3638 / JCM 8422 / Vc1): ribK (Q8U262)
- Pyrococcus horikoshii (strain ATCC 700860 / DSM 12428 / JCM 9974 / NBRC 100139 / OT-3): ribK (O58393)
- Saccharolobus solfataricus (strain ATCC 35092 / DSM 1617 / JCM 11322 / P2) (Sulfolobus solfataricus): ribK (Q97ZG3; by sequence model)
- Staphylothermus marinus (strain ATCC 43588 / DSM 3639 / JCM 9404 / F1): ribK (A3DNT5; by sequence model)
- Sulfolobus acidocaldarius (strain ATCC 33909 / DSM 639 / JCM 8929 / NBRC 15157 / NCIMB 11770): ribK (Q4J963; by sequence model)
- Sulfurisphaera tokodaii (strain DSM 16993 / JCM 10545 / NBRC 100140 / 7) (Sulfolobus tokodaii): ribK (Q971U9; by sequence model)
- Thermococcus kodakarensis (strain ATCC BAA-918 / JCM 12380 / KOD1) (Pyrococcus kodakaraensis (strain KOD1)): ribK (Q5JGN9)
- Thermofilum pendens (strain DSM 2475 / Hrk 5): ribK (A1RWC8)
- Thermoplasma acidophilum (strain ATCC 25905 / DSM 1728 / JCM 9062 / NBRC 15155 / AMRC-C165): ribK (Q9HJA6)
- Thermoplasma volcanium (strain ATCC 51530 / DSM 4299 / JCM 9571 / NBRC 15438 / GSS1): ribK (Q97BD7)

Literature: PMID:18073108, PMID:18245297

Enzyme classification: EC 2.7.1.161, CTP-dependent riboflavin kinase
Cross-references: MetaCyc RXN-9296; KEGG R08574
Rhea entry RHEA:25021.
